Polr2f: innate immunity interactions
Curated in InnateDB. Organism: Mus musculus.

- Polr2f physically interacts with Irf1 (physical interaction). anti bait coimmunoprecipitation, macrophage, bone marrow, PMID 17293456